4-acetylanisole
Homo sapiens, Comparative Toxicogenomics Database, MeSH C046029

4-acetylanisole results in increased expression of mRNA:
- CXCL8 (PMID 21920952)
- HMOX1 (PMID 26244607)

Effects on cell and tissue processes:
- 4-acetylanisole results in increased keratinocyte activation, in Keratinocytes, Cell Line (PMID 26796489)
- 4-acetylanisole results in increased positive regulation of transcription from RNA polymerase II promoter in response to oxidative stress, in Keratinocytes, Cell Line (PMID 26796489)
